Nitracrine
Mus musculus, Comparative Toxicogenomics Database, MeSH D009564

Effects on cell and tissue processes:
- Caffeine inhibits the reaction [Nitracrine results in decreased cell cycle], in Lymphocytes, Cell Line, Tumor (PMID 12101394)
- Nitracrine results in decreased cell cycle, in Lymphocytes, Cell Line, Tumor (PMID 12101394)
- Caffeine promotes the reaction [Nitracrine results in decreased cell death], in Lymphocytes, Cell Line, Tumor (PMID 12101394)
- Nitracrine results in decreased cell death, in Lymphocytes, Cell Line, Tumor (PMID 12101394)
